Organism: Bradyrhizobium sp. (strain BTAi1 / ATCC BAA-1182)

Sub-pathway: L-isoleucine from 2-oxobutanoate
Step 2 of 4: Ketol-acid reductoisomerase (NADP(+)), gene ilvC (BBta_6082), UniProt A5EPB5, EC 1.1.1.86
  (2R)-2,3-dihydroxy-3-methylbutanoate + NADP(+) = (2S)-2-acetolactate + NADPH + H(+) [RHEA:22068]
  (2R,3R)-2,3-dihydroxy-3-methylpentanoate + NADP(+) = (S)-2-ethyl-2-hydroxy-3-oxobutanoate + NADPH + H(+) [RHEA:13493]
  Cofactors: Mg(2+)
  Function: Involved in the biosynthesis of branched-chain amino acids (BCAA). Catalyzes an alkyl-migration followed by a ketol-acid reduction of (S)-2-acetolactate (S2AL) to yield (R)-2,3-dihydroxy-isovalerate. In the isomerase reaction, S2AL is rearranged via a Mg-dependent methyl migration to produce 3-hydroxy-3-methyl-2-ketobutyrate (HMKB). In the reductase reaction, this 2-ketoacid undergoes a metal-dependent reduction by NADPH to yield (R)-2,3-dihydroxy-isovalerate.
  Evidence for the pathway: by sequence model

Pathway: L-isoleucine biosynthesis (amino-acid biosynthesis) in Bradyrhizobium sp. (strain BTAi1 / ATCC BAA-1182).
